HOMER2 (homer homolog 2 (Drosophila))
Signalling relations curated in SPIKE. Organism: Homo sapiens.

- Interacts with: ARHGAP19 (IP) [PMID 16713569]; ATP1A3 (IP) [PMID 16713569]; DBN1 (IP) [PMID 16189514]